Peroxynitrous Acid
Rattus norvegicus, Comparative Toxicogenomics Database, MeSH D030421

Peroxynitrous Acid results in increased expression of mRNA:
- Apaf1, Bax, Casp3, Casp9 (PMID 20869986)
- Gsta2 (PMID 12446173)

Peroxynitrous Acid results in decreased expression of protein:
- Gnai2, Gnai3, Npr3 (PMID 18055527)
- Bcl2 (PMID 20869986)

Peroxynitrous Acid results in increased expression of protein:
- Bax (PMID 20869986)
- Gsta2 (PMID 12446173)

Peroxynitrous Acid results in decreased phosphorylation of protein:
- Mapk1, Mapk3 (PMID 18055527)

Peroxynitrous Acid affects the expression of protein:
- Ppargc1a, Uqcrc2 (PMID 24563852)

Peroxynitrous Acid results in increased phosphorylation of protein:
- Akt1 (PMID 17302912)

Peroxynitrous Acid results in decreased activity of protein:
- Alox5 (PMID 12388339)

Peroxynitrous Acid results in decreased expression of mRNA:
- Bcl2 (PMID 20869986)

Peroxynitrous Acid results in increased expression of:
- Gsta2 (PMID 15357004)

Peroxynitrous Acid results in increased activity of protein:
- Mgst1 (PMID 16386761)

Peroxynitrous Acid results in increased oxidation of protein:
- Pten (PMID 17302912)

Interactions in context:
- [Mevinphos results in increased activity of AGTR2 protein] which results in increased abundance of Peroxynitrous Acid (PMID 23824088)
- BDNF protein promotes the reaction [Peroxynitrous Acid results in increased phosphorylation of AKT1 protein] (PMID 17302912)
- Catechin inhibits the reaction [Peroxynitrous Acid results in increased phosphorylation of AKT1 protein] (PMID 17302912)
- Peroxynitrous Acid promotes the reaction [BDNF protein results in increased phosphorylation of AKT1 protein] (PMID 17302912)
- Wortmannin inhibits the reaction [Peroxynitrous Acid results in increased phosphorylation of AKT1 protein] (PMID 17302912)
- Peroxynitrous Acid results in increased nitrosation of and affects the expression of ALOX5 protein (PMID 11561080)
- zileuton inhibits the reaction [Peroxynitrous Acid results in increased nitrosation of ALOX5 protein] (PMID 11561080)
- Curcumin inhibits the reaction [Peroxynitrous Acid results in increased expression of APAF1 mRNA] (PMID 20869986)
- Curcumin inhibits the reaction [Peroxynitrous Acid results in increased expression of BAX mRNA] (PMID 20869986)
- Curcumin inhibits the reaction [Peroxynitrous Acid results in increased expression of BAX protein] (PMID 20869986)
- Curcumin inhibits the reaction [Peroxynitrous Acid results in decreased expression of BCL2 mRNA] (PMID 20869986)
- Curcumin inhibits the reaction [Peroxynitrous Acid results in decreased expression of BCL2 protein] (PMID 20869986)
- Curcumin inhibits the reaction [Peroxynitrous Acid results in increased cleavage of and results in increased activity of CASP3 protein] (PMID 20869986)
- Curcumin inhibits the reaction [Peroxynitrous Acid results in increased expression of CASP3 mRNA] (PMID 20869986)
- Peroxynitrous Acid results in increased cleavage of and results in increased activity of CASP3 protein (PMID 20869986)
- Curcumin inhibits the reaction [Peroxynitrous Acid results in increased cleavage of and results in increased activity of CASP9 protein] (PMID 20869986)
- Curcumin inhibits the reaction [Peroxynitrous Acid results in increased expression of CASP9 mRNA] (PMID 20869986)
- Peroxynitrous Acid results in increased cleavage of and results in increased activity of CASP9 protein (PMID 20869986)
- FGFR1 protein alternative form affects the susceptibility to Peroxynitrous Acid (PMID 12573278)
- manganese(III)-tetrakis(4-benzoic acid)porphyrin inhibits the reaction [Peroxynitrous Acid results in decreased expression of GNAI2 protein] (PMID 18055527)
- Uric Acid inhibits the reaction [Peroxynitrous Acid results in decreased expression of GNAI2 protein] (PMID 18055527)
- manganese(III)-tetrakis(4-benzoic acid)porphyrin inhibits the reaction [Peroxynitrous Acid results in decreased expression of GNAI3 protein] (PMID 18055527)
- Uric Acid inhibits the reaction [Peroxynitrous Acid results in decreased expression of GNAI3 protein] (PMID 18055527)
- [5,10,15,20-tetrakis(4-sulfonatophenyl)porphyrinato iron(III) chloride results in decreased abundance of Peroxynitrous Acid] inhibits the reaction [Oxidopamine results in increased expression of HMOX1 protein] (PMID 21397656)
- Dithiothreitol inhibits the reaction [[Peroxynitrous Acid co-treated with Glutathione] results in increased activity of MGST1 protein] (PMID 16386761)
- [Peroxynitrous Acid co-treated with Glutathione] results in increased activity of MGST1 protein (PMID 16386761)
- Peroxynitrous Acid promotes the reaction [MGST1 protein binds to MGST1 protein] (PMID 16386761)
- sodium arsenite inhibits the reaction [[Peroxynitrous Acid co-treated with Glutathione] results in increased activity of MGST1 protein] (PMID 16386761)
- [Methamphetamine co-treated with NGF protein] affects the abundance of Peroxynitrous Acid (PMID 12105096)
- [Tamoxifen results in increased activity of NOA1 protein] which results in increased abundance of Peroxynitrous Acid (PMID 17283165)
- Peroxynitrous Acid inhibits the reaction [TNF protein results in decreased export of Potassium] (PMID 17337591)
- Peroxynitrous Acid promotes the reaction [VDAC1 protein modified form binds to VDAC1 protein modified form] (PMID 22709907)
- Peroxynitrous Acid results in increased metabolism of and results in increased activity of VDAC1 protein (PMID 22709907)
- Resveratrol inhibits the reaction [Peroxynitrous Acid results in increased metabolism of VDAC1 protein] (PMID 22709907)

Effects on cell and tissue processes:
- Peroxynitrous Acid inhibits the reaction [AGT protein modified form results in decreased adenylate cyclase-activating G protein-coupled receptor signaling pathway], in Aorta, Thoracic, Muscle, Smooth, Vascular, Cells, Cultured (PMID 18055527)
- Peroxynitrous Acid inhibits the reaction [atrial natriuretic factor (4-23) results in decreased adenylate cyclase-activating G protein-coupled receptor signaling pathway], in Aorta, Thoracic, Muscle, Smooth, Vascular, Cells, Cultured (PMID 18055527)
- Peroxynitrous Acid inhibits the reaction [Guanosine 5'-O-(3-Thiotriphosphate) inhibits the reaction [Colforsin results in increased adenylate cyclase-activating G protein-coupled receptor signaling pathway]], in Aorta, Thoracic, Muscle, Smooth, Vascular, Cells, Cultured (PMID 18055527)
- Peroxynitrous Acid promotes the reaction [Colforsin results in increased adenylate cyclase-activating G protein-coupled receptor signaling pathway], in Aorta, Thoracic, Muscle, Smooth, Vascular, Cells, Cultured (PMID 18055527)
- Peroxynitrous Acid promotes the reaction [Guanosine 5'-O-(3-Thiotriphosphate) results in increased adenylate cyclase-activating G protein-coupled receptor signaling pathway], in Aorta, Thoracic, Muscle, Smooth, Vascular, Cells, Cultured (PMID 18055527)
- Peroxynitrous Acid promotes the reaction [Isoproterenol results in increased adenylate cyclase-activating G protein-coupled receptor signaling pathway], in Aorta, Thoracic, Muscle, Smooth, Vascular, Cells, Cultured (PMID 18055527)
- Peroxynitrous Acid promotes the reaction [Sodium Fluoride results in increased adenylate cyclase-activating G protein-coupled receptor signaling pathway], in Aorta, Thoracic, Muscle, Smooth, Vascular, Cells, Cultured (PMID 18055527)
- AKT1 protein affects the reaction [Peroxynitrous Acid inhibits the reaction [Etoposide results in increased apoptotic process]], in Cerebral Cortex, Neurons, Cells, Cultured (PMID 17302912)
- Catechin inhibits the reaction [Peroxynitrous Acid inhibits the reaction [Etoposide results in increased apoptotic process]], in Cerebral Cortex, Neurons, Cells, Cultured (PMID 17302912)
- Peroxynitrous Acid affects the reaction [Capsaicin results in increased apoptotic process], in Neuroglia, Cell Line, Tumor (PMID 15681035)
- Peroxynitrous Acid inhibits the reaction [Etoposide results in increased apoptotic process], in Cerebral Cortex, Neurons, Cells, Cultured (PMID 17302912)
- Peroxynitrous Acid inhibits the reaction [PTEN protein results in increased apoptotic process], in Cerebral Cortex, Neurons, Cells, Cultured (PMID 17302912)
- Wortmannin inhibits the reaction [Peroxynitrous Acid inhibits the reaction [Etoposide results in increased apoptotic process]], in Cerebral Cortex, Neurons, Cells, Cultured (PMID 17302912)
- Peroxynitrous Acid affects ATP biosynthetic process, in Kidney, Cells, Cultured (PMID 24563852)
- Peroxynitrous Acid results in increased cell death, in Pulmonary Alveoli, Epithelial Cells, Cell Line (PMID 11350828)
- FeCl tetrakis-2-(triethyleneglycolmonomethylether)pyridylporphyrin inhibits the reaction [Peroxynitrous Acid results in decreased cellular metabolic process], in Insulin-Secreting Cells, Cell Line, Tumor (PMID 12477967)
- Peroxynitrous Acid results in decreased cellular metabolic process, in Astrocytes, Cell Line, Tumor (PMID 19330446)
- Peroxynitrous Acid results in decreased cellular metabolic process, in Insulin-Secreting Cells, Cell Line, Tumor (PMID 12477967)
- 1H-(1,2,4)oxadiazolo(4,3-a)quinoxalin-1-one inhibits the reaction [Peroxynitrous Acid affects cGMP metabolic process], in Embryo, Mammalian, Aorta, Thoracic, Muscle, Smooth, Vascular, Cell Line (PMID 18055527)
- 1H-(1,2,4)oxadiazolo(4,3-a)quinoxalin-1-one inhibits the reaction [[Peroxynitrous Acid affects cGMP metabolic process] which results in increased abundance of Cyclic GMP], in Embryo, Mammalian, Aorta, Thoracic, Muscle, Smooth, Vascular, Cell Line (PMID 18055527)
- Peroxynitrous Acid affects cGMP metabolic process, in Embryo, Mammalian, Aorta, Thoracic, Muscle, Smooth, Vascular, Cell Line (PMID 18055527)
- [Peroxynitrous Acid affects cGMP metabolic process] which results in increased abundance of Cyclic GMP, in Embryo, Mammalian, Aorta, Thoracic, Muscle, Smooth, Vascular, Cell Line (PMID 18055527)
- Peroxynitrous Acid affects mitochondrion organization, in Kidney, Cells, Cultured, Mitochondria (PMID 24563852)
- Peroxynitrous Acid results in increased NADP biosynthetic process, in Cerebral Cortex, Neurons, Cells, Cultured (PMID 17302912)
- manganese(III)-tetrakis(4-benzoic acid)porphyrin inhibits the reaction [Peroxynitrous Acid results in increased nuclear fragmentation involved in apoptotic nuclear change], in Heart, Fibroblasts, Cells, Cultured, Cell Nucleus (PMID 12384474)
- Peroxynitrous Acid results in increased nuclear fragmentation involved in apoptotic nuclear change, in Heart, Fibroblasts, Cells, Cultured, Cell Nucleus (PMID 12384474)
- 5,10,15,20-tetrakis(N-methyl-4'-pyridyl)porphyrinato-iron(III) inhibits the reaction [Mevinphos promotes the reaction [Peroxynitrous Acid results in increased peptidyl-tyrosine modification]], in Medulla Oblongata (PMID 15617736)
- Cysteine inhibits the reaction [Mevinphos promotes the reaction [Peroxynitrous Acid results in increased peptidyl-tyrosine modification]], in Medulla Oblongata (PMID 15617736)
- manganese(III)-tetrakis(4-benzoic acid)porphyrin inhibits the reaction [Mevinphos promotes the reaction [Peroxynitrous Acid results in increased peptidyl-tyrosine modification]], in Medulla Oblongata (PMID 15617736)
- Mevinphos promotes the reaction [Peroxynitrous Acid results in increased peptidyl-tyrosine modification], in Medulla Oblongata (PMID 15617736)
- Peroxynitrous Acid results in increased peptidyl-tyrosine modification, in Medulla Oblongata (PMID 15617736)
- S-methylisothiopseudouronium inhibits the reaction [Mevinphos promotes the reaction [Peroxynitrous Acid results in increased peptidyl-tyrosine modification]], in Medulla Oblongata (PMID 15617736)
- manganese(III)-tetrakis(4-benzoic acid)porphyrin inhibits the reaction [Peroxynitrous Acid results in increased positive regulation of apoptotic process], in Heart, Fibroblasts, Cells, Cultured (PMID 12384474)
- Peroxynitrous Acid results in increased positive regulation of apoptotic process, in Heart Ventricles, Myocytes, Cardiac, Cells, Cultured (PMID 10532951)
- Peroxynitrous Acid results in increased positive regulation of apoptotic process, in Heart, Fibroblasts, Cells, Cultured (PMID 12384474)
- Peroxynitrous Acid results in increased positive regulation of JNK cascade, in Aorta, Thoracic, Muscle, Smooth, Vascular, Cells, Cultured (PMID 18055527)
- Peroxynitrous Acid results in increased positive regulation of necrotic cell death, in Myoblasts, Cardiac, Cell Line (PMID 21113057)
- [Peroxynitrous Acid results in increased positive regulation of necrotic cell death] which results in increased secretion of HMGB1 protein, in Myoblasts, Cardiac, Cell Line (PMID 21113057)
- [Thallium results in increased positive regulation of nitric oxide metabolic process] which results in increased abundance of Peroxynitrous Acid, in PC12 Cells (PMID 28866748)
- Peroxynitrous Acid results in decreased positive regulation of p38MAPK cascade, in Aorta, Thoracic, Muscle, Smooth, Vascular, Cells, Cultured (PMID 18055527)
- [Carrageenan results in increased positive regulation of reactive oxygen species biosynthetic process] which results in increased abundance of Peroxynitrous Acid, in Pleura, Macrophages (PMID 9890637)
- manganese(III)-tetrakis(4-benzoic acid)porphyrin inhibits the reaction [[Carrageenan results in increased positive regulation of reactive oxygen species biosynthetic process] which results in increased abundance of Peroxynitrous Acid], in Pleura, Macrophages (PMID 9890637)
- [Mevinphos results in increased positive regulation of reactive oxygen species biosynthetic process] which results in increased abundance of Peroxynitrous Acid, in Medulla Oblongata (PMID 15617736)
- Catechin inhibits the reaction [Peroxynitrous Acid results in increased protein modification process], in Cerebral Cortex, Neurons, Cells, Cultured (PMID 17302912)
- Peroxynitrous Acid results in increased protein modification process, in Cerebral Cortex, Neurons, Cells, Cultured (PMID 17302912)
- manganese(III)-tetrakis(4-benzoic acid)porphyrin inhibits the reaction [Peroxynitrous Acid results in increased protein oxidation], in Muscle, Smooth, Vascular, Cells, Cultured (PMID 16962941)
- [Mevinphos results in increased abundance of Peroxynitrous Acid] which results in increased protein oxidation, in Medulla Oblongata (PMID 28601397)
- Peroxynitrous Acid results in increased protein oxidation, in Muscle, Smooth, Vascular, Cells, Cultured (PMID 16962941)
- Peroxynitrous Acid results in increased protein oxidation, in Cerebral Cortex, Neurons, Cells, Cultured (PMID 17302912)
- PTEN protein inhibits the reaction [[Mevinphos results in increased abundance of Peroxynitrous Acid] which results in increased protein oxidation], in Medulla Oblongata (PMID 28601397)
- Uric Acid inhibits the reaction [Peroxynitrous Acid results in increased protein oxidation], in Muscle, Smooth, Vascular, Cells, Cultured (PMID 16962941)
- [tributyltin results in increased reactive nitrogen species metabolic process] which results in increased abundance of Peroxynitrous Acid, in Kidney (PMID 27521499)
- [linsidomine results in increased reactive oxygen species biosynthetic process] which results in increased abundance of Peroxynitrous Acid, in Cerebellar Cortex, Interneurons, Cells, Cultured (PMID 15686499)
- Ciclopirox inhibits the reaction [Peroxynitrous Acid results in decreased regulation of mitochondrial membrane potential], in Astrocytes, Cells, Cultured (PMID 12243770)
- Peroxynitrous Acid results in decreased regulation of mitochondrial membrane potential, in Astrocytes, Cells, Cultured (PMID 12243770)
- [beta-hexachlorocyclohexane affects superoxide anion generation] which results in increased abundance of Peroxynitrous Acid, in Muscle Fibers, Skeletal, Cell Line (PMID 31923579)
- [Chlordan affects superoxide anion generation] which affects the abundance of Peroxynitrous Acid, in Muscle Fibers, Skeletal, Cell Line (PMID 31923579)
- [DDT affects superoxide anion generation] which results in increased abundance of Peroxynitrous Acid, in Muscle Fibers, Skeletal, Cell Line (PMID 31923579)
- [Heptachlor affects superoxide anion generation] which results in increased abundance of Peroxynitrous Acid, in Muscle Fibers, Skeletal, Cell Line (PMID 31923579)
- [Hexachlorobenzene affects superoxide anion generation] which results in increased abundance of Peroxynitrous Acid, in Muscle Fibers, Skeletal, Cell Line (PMID 31923579)
